MNXR107882: D-methionine:pyruvate aminotransferase

Reaction: L-alanine + 4-methylsulfanyl-2-oxobutanoate = D-methionine + pyruvate
Mass and charge balanced.
EC numbers: 2.6.1.41 (D-methionine--pyruvate transaminase)

The same reaction in each source database:
- KEGG R03001 (D-methionine:pyruvate aminotransferase): D-Methionine + Pyruvate <=> 4-Methylthio-2-oxobutanoic acid + L-Alanine
- MetaCyc 2.6.1.41-RXN: pyruvate + D-methionine <=> L-alanine + 4-(methylsulfanyl)-2-oxobutanoate
- Rhea 23836: D-methionine + pyruvate = 4-methylsulfanyl-2-oxobutanoate + L-alanine
- ModelSEED rxn02153 (D-Methionine:pyruvate aminotransferase; D-methionine aminotransferase; D-methionine transaminase; D-methionine-pyruvate transaminase; D-methionine:pyruvate aminotransferase; R03001): Pyruvate + D-Methionine = L-Alanine + 4-methylthio 2-oxobutyrate
